Possible Homo sapiens genes, matched automatically to the figure's text: RHOA, RAC2, CDC42, RAC1, TEC, RHOH, ITGA4, ITGB1, ITGAL, ITGB2, ITGAM, CXCR4

Caption: Highlighted genes to represent a single pathway.
Paper: An enhanced topologically significant directed random walk in cancer classification using gene expression datasets. Choon Sen Seah, et al. Saudi J Biol Sci. 2017 Dec;24(8):1828-1841. PMC5851940, Fig. 5
Pathway figure: Highlighted genes to represent a single pathway
